OptFlux repository model iIN800: NAD biosynthesis
Organism: Saccharomyces cerevisiae S288C
14 reactions and 8 genes.

reaction | equation | compartment | EC | gene rule | PMID
U99_: Aspartate oxidase | L-aspartate_C4H7NO4 [cytosol] + FAD_C27H33N9O15P2 [mitochondria] => iminoaspartate_C4H5NO4 [cytosol] + FADH2_C27H35N9O15P2 [mitochondria] | several | 1.4.3.- | - | -
U100_: Quinolate synthase | iminoaspartate_C4H5NO4 + glycerone phosphate_C3H7O6P => phosphate_H3O4P + quinolinate_C7H5NO4 | cytosol | 1.4.3.16 | - | -
U104_: Purine-nucleoside phosphorylase | phosphate_H3O4P + guanosine_C10H13N5O5 <=> guanine_C5H5N5O + alpha-D-ribose 1-phosphate_C5H11O8P | cytosol | 2.4.2.1 | - | -
U103_: Purine-nucleoside phosphorylase | phosphate_H3O4P + adenosine_C10H13N5O4 <=> alpha-D-ribose 1-phosphate_C5H11O8P + adenine_C5H5N5 | cytosol | 2.4.2.1 | - | -
QPT1_1: Nicotinate-nucleotide pyrophosphorylase [carboxylating] | 5-phospho-alpha-D-ribose 1-diphosphate_C5H13O14P3 + quinolinate_C7H5NO4 => nicotinate D-ribonucleotide_C11H14NO9P + diphosphate_H4O7P2 + CO2_CO2 | cytosol | 2.4.2.19 | BNA6 [YFR047C] | -
YLR328W_1: Nicotinamide-nucleotide adenylyltransferase 1 | nicotinate D-ribonucleotide_C11H14NO9P + ATP_C10H16N5O13P3 => deamido-NAD(+)_C21H26N6O15P2 + diphosphate_H4O7P2 | cytosol | 2.7.7.1 | NMA1 [YLR328W] | -
QNS1_1: Glutamine-dependent NAD(+) synthetase | NH3_H3N + deamido-NAD(+)_C21H26N6O15P2 + ATP_C10H16N5O13P3 => AMP_C10H14N5O7P + NAD(+)_C21H27N7O14P2 + diphosphate_H4O7P2 | cytosol | 6.3.5.1 | QNS1 [YHR074W] | -
POS5_1: NADH kinase POS5, mitochondrial | NAD(+)_C21H27N7O14P2 + ATP_C10H16N5O13P3 => ADP_C10H15N5O10P2 + NADP(+)_C21H28N7O17P3 | cytosol | 2.7.1.86 | POS5 [YPL188W] | -
U101_: NADP phosphatase | NADP(+)_C21H28N7O17P3 => NAD(+)_C21H27N7O14P2 + phosphate_H3O4P | cytosol | 3.1.2.- | - | -
U102_: NAD+ nucleosidase | NAD(+)_C21H27N7O14P2 => 5-deoxy-D-ribofuranos-5-yl-ADP_C15H23N5O14P2 + nicotinamide_C6H6N2O | cytosol | 3.2.2.5 | - | -
PNC1_1: Nicotinamidase | nicotinamide_C6H6N2O <=> NH3_H3N + nicotinate_C6H5NO2 | cytosol | 3.5.1.19 | PNC1 [YGL037C] | -
NPT1_1: Nicotinate phosphoribosyltransferase | 5-phospho-alpha-D-ribose 1-diphosphate_C5H13O14P3 + nicotinate_C6H5NO2 => nicotinate D-ribonucleotide_C11H14NO9P + diphosphate_H4O7P2 | cytosol | 2.4.2.11 | NPT1 [YOR209C] | -
YEL041W_1: ATP-NADH kinase | NAD(+)_C21H27N7O14P2 + ATP_C10H16N5O13P3 => ADP_C10H15N5O10P2 + NADP(+)_C21H28N7O17P3 | cytosol | 2.7.1.- | YEF1 [YEL041W] | -
UTR1_1: NAD(+) kinase | NAD(+)_C21H27N7O14P2 + ATP_C10H16N5O13P3 => ADP_C10H15N5O10P2 + NADP(+)_C21H28N7O17P3 | cytosol | 2.7.1.23 | UTR1 [YJR049C] | -